# KNSTRN mutation
KEGG variant 90417v1, Homo sapiens
Type: Loss of function
Gene: KNSTRN  kinetochore localized astrin (SPAG5) binding protein

Variations
mutations; OmimVar: 614718

Networks
Regulation of kinetochore-microtubule interactions (nt06515)

Diseases
Roifman-Chitayat syndrome (H02585)

References
Roifman CM and Chitayat D. Combined immunodeficiency, facial dysmorphism, optic nerve atrophy, skeletal anomalies and developmental delay: a new syndrome. Clin Genet 76:449-57 (2009) PMID:19863561
